Regulon: ModE regulon
Organism: Pseudomonas entomophila L48
Source: RegPrecise 3
Regulator type: Transcription factor
Regulation mode: repressor (activator)
Size: 3 genes in 1 operons
Method: comparative genomics reconstruction; positions are relative to the first gene's start codon
Biological process: Molybdenum homeostasis
Effector: Molybdate
Regulator family: ModE
Regulator locus tag: PSEEN5123
Regulog: ModE - Pseudomonadaceae

Regulated operons:
- modA-modB-modC. Site: CGCTATATATTCCACGACATAACG at -55 (score 6.2). Genes: modA (PSEEN2286): Molybdate ABC transporter, substrate-binding protein; modB (PSEEN2285): Molybdate ABC transporter, permease protein; modC (PSEEN2284): Molybdate ABC transporter, ATP-binding protein.
